# PLPP1
Organism: Homo sapiens
Identifier: O14494
Protein name: Phospholipid phosphatase 1

Regulation collected from pathway and interaction resources:
1. Signalling regulators without a cited paper, each activates PLPP1: PLD1, PLD2, TP73 [Wang]
2. AR (Androgen receptor) regulates transcription of PLPP1 [HTRIdb; PMID 20610535]
3. ARX (Homeobox protein ARX) induces transcription of PLPP1 [ExTRI, NTNU.Curated; PMID 22355284]
4. PPARA (Peroxisome proliferator-activated receptor alpha) induces transcription of PLPP1 [NTNU.Curated; PMID 24955089]
5. PPARG (Peroxisome proliferator-activated receptor gamma) induces transcription of PLPP1 [ExTRI, NTNU.Curated; PMID 24955089]

Intercellular roles and location: cell surface, cell surface enzyme, extracellular, intracellular, plasma membrane, plasma membrane transmembrane, receptor, transmembrane